superpathway of L-arginine and L-ornithine degradation

Source: MetaCyc pathway diagram

Processes:
1. arg + H+ <=> CO2 + agmatine
   catalysed by: arginine decarboxylase; ADC; AdiA (needs or is activated by PLP) (inhibited by a guanido compound, a ureido compound, spermidine, L-ornithine, lys); SpeA; pyruvoyl-dependent arginine decarboxylase (arginine decarboxylase proenzyme cleavage product β subunit, arginine decarboxylase proenzyme cleavage product α subunit); SpeA (needs or is activated by PLP [outer membrane-bounded periplasmic space], Mg2+ [outer membrane-bounded periplasmic space]) (inhibited by α -allenylagmatine [outer membrane-bounded periplasmic space], α -ethynylagmatine [outer membrane-bounded periplasmic space], α-difluoromethylarginine [outer membrane-bounded periplasmic space], α-monofluoromethylarginine [outer membrane-bounded periplasmic space], putrescine [outer membrane-bounded periplasmic space], spermidine [outer membrane-bounded periplasmic space], α-monofluoromethylagmatine [outer membrane-bounded periplasmic space], (E)-α-monofluoromethyldehydroarginine [outer membrane-bounded periplasmic space])
2. H2O + agmatine => putrescine + urea
   catalysed by: SpeB; agmatinase [mitochondrion]; SpeB (needs or is activated by Mn2+) (inhibited by EGTA, L-ornithine, arg, EDTA)
3. H+ + L-ornithine => CO2 + putrescine
   catalysed by: SpeC (inhibited by difluoromethylornithine); ornithine decarboxylase; SpeC (needs or is activated by PLP, GTP) (inhibited by O-phospho-L-tyrosine, ppGpp, 3-phospho-L-serine, spermidine, L-threonine 3-O-phosphate, antizyme, monofluoromethylornithine, putrescine, monofluoromethylputrescine); Odc; SpeF (needs or is activated by GTP, GDP, pppGpp, PLP, ppGpp)
4. ATP + glu + putrescine => ADP + γ-glutamyl-L-putrescine + phosphate + H+
   catalysed by: PuuA
5. γ-glutamyl-L-putrescine + H2O + O2 => ammonium + 4-(γ-L-glutamylamino)butanal + hydrogen peroxide
   catalysed by: PuuB
6. H2O + NAD(P)+ + 4-(γ-L-glutamylamino)butanal => 4-(γ-L-glutamylamino)butanoate + 2 H+ + NAD(P)H
   catalysed by: PuuC
7. H2O + 4-(γ-L-glutamylamino)butanoate => glu + 4-aminobutanoate
   catalysed by: PuuD
8. 2-oxoglutarate + putrescine => 4-aminobutanal + glu
   catalysed by: PatA
9. 4-aminobutanal + H2O + NAD+ => 2 H+ + 4-aminobutanoate + NADH
   catalysed by: PuuC; guanidinobutyraldehyde dehydrogenase / aminobutyraldehyde dehydrogenase; KauB; 4-trimethylaminobutyraldehyde dehydrogenase; PatD; betaine aldehyde / aminoaldehyde dehydrogenase [peroxisome]
10. 4-aminobutanoate + 2-oxoglutarate <=> glu + succinate semialdehyde
   catalysed by: PuuE; GABA-T (needs or is activated by PLP [mitochondrial matrix]) (inhibited by vigabatrin [mitochondrial matrix]); YGR019W; GabT; GabT (needs or is activated by PLP) (inhibited by phenylhydrazine, N-ethylmaleimide, Hg2+, carboxymethoxylamine, 5,5'-dithio-bis-2-nitrobenzoate, hydroxylamine, gabaculine)
11. H2O + NADP+ + succinate semialdehyde => 2 H+ + succinate + NADPH
   catalysed by: succinate-semialdehyde dehydrogenase; GabD; GabD (inhibited by 3-methylbenzaldehyde); Sad; Rv0234c (needs or is activated by Mg2+)
12. H2O + NAD+ + succinate semialdehyde => NADH + succinate + 2 H+
   catalysed by: NAD-dependent succinate semialdehyde dehydrogenase; succinate semialdehyde dehydrogenase (needs or is activated by glutarate semialdehyde [mitochondrial matrix]) (inhibited by Hg2+ [mitochondrial matrix], 4-hydroxybenzaldehyde [mitochondrial matrix], Zn2+ [mitochondrial matrix], 3-hydroxybenzaldehyde [mitochondrial matrix], disulfiram [mitochondrial matrix], Cd2+ [mitochondrial matrix], Cr3+ [mitochondrial matrix], Cu2+ [mitochondrial matrix]); NAD-dependent succinate semialdehyde dehydrogenase (inhibited by AMP [mitochondrial matrix], ADP [mitochondrial matrix], PLP [mitochondrial matrix], NADH [mitochondrial matrix], 4-hydroxybenzaldehyde [mitochondrial matrix], ATP [mitochondrial matrix]); Sad; PuuC; NmpF
13. 4-aminobutanal => 1-pyrroline + H2O

Identifier: ORNARGDEG-PWY
